Possible Homo sapiens genes, matched automatically to the figure's text: ITGB3, SMAD2, INHBA, INHBB, SKIL

Caption: Model of PMA-induced SnoN turnover and CD61 expression. PMA stimulates expression of Activin A which activates Smad2 signaling pathway via activating its receptors, such as Alk4. Phosphorylated Smad2 functions as a cofactor for the APCCdh1 ubiquitin ligase to ubiquitinate SnoN. SnoN functions as an inhibitor of CD61 expression and its proteolysis via the ubiquitin and proteasome pathway is important for PMA-induced CD61 induction.
Paper: PMA Induces SnoN Proteolysis and CD61 Expression through an Autocrine Mechanism. Chonghua Li, et al. Cell Signal. ;26(7):1369-1378. PMC4074601, Figure 8
Pathway figure: Model of PMA-induced SnoN turnover and CD61 expression
